Ortholog: stage II sporulation protein AA (anti-sigma F factor antagonist)
KEGG ortholog K06378
Symbol: spoIIAA

## Genes in model organisms
Bacillus subtilis subsp. subtilis 168: spoIIAA
